Organism: Homo sapiens
Source: HTRIdb
Content: experimentally verified transcription factor binding to human genes, grouped by technique and paper

Chromatin Immunoprecipitation, PMID 19340300 (1):
CDKN2A

Transcription factor: IRF6 (interferon regulatory factor 6)
